Organism: Homo sapiens
Category: Metabolite Pathway / Drug Action

## Summary
Torasemide is a loop diuretic drug, administered orally or intravenously to treat hypertension and edema associated with heart failure, renal failure, or liver disease. It targets the nephrons of the kidney, mainly the ascending limb of the loop of henle. The basolateral membrane of the ascending loop of henle contains the Na+/K+ ATPase, Cl- channel and K+/Cl- co-transporter which are essential for the function for ion and water reabsorption. The Na+/K+ ATPase pumps Na+ from the cell into the peritubular fluid and K+ from the peritubular fluid into the cell. The K+/Cl- co-transporter moves K+ and Cl- from the cell into the peritubular fluid and the Cl- channel transports Cl- from the cell into the peritubular fluid. The apical membrane contains the Na+/K+/2Cl- co-transporter (NKCC2) and the K+ channel. The NCKCC2 is responsible for reabsorption Na+, K+ and Cl- from the lumen into the cells of the loop of henle. The K+ channel transports K+ from the cells back into the lumen. Torasemide is transported from the capillaries into the cells of the loop of henle then transported from the cell into the lumen. Torasemide binds to NKCC2 transporter and inhibits it, preventing Na+, K+ and Cl- reabsorption from the lumen. The concentration of these ions builds up in the lumen, decreasing the slope of the concentration gradient between the cells and the lumen. Since water reabsorption is linked to ion reabsorption, water reabsorption is also decreased, resulting in a greater volume of water being excreted in urine. This is relieves symptoms such as swelling/ edema in patients. Side effects frequent urination, headache, cough, sore throat, hearing loss, ringing in your ears, upset stomach, constipation, diarrhea, weakness and excessive thirst may occur when taking torasemide.

## Proteins
Sodium/potassium-transporting ATPase subunit beta-1 (ATP1B1, P05026); Sodium/potassium-transporting ATPase subunit gamma (FXYD2, P54710); Sodium/potassium-transporting ATPase subunit beta-3 (ATP1B3, P54709); Solute carrier family 12 member 1 (SLC12A1, Q13621); Sodium/potassium-transporting ATPase subunit alpha-3 (ATP1A3, P13637); Sodium/potassium-transporting ATPase subunit beta-2 (ATP1B2, P14415); Solute carrier family 12 member 6 (SLC12A6, Q9UHW9); Potassium channel subfamily K member 1 (KCNK1, O00180); Chloride channel protein ClC-Ka (CLCNKA, P51800); Sodium/potassium-transporting ATPase subunit alpha-2 (ATP1A2, P50993); Sodium/potassium-transporting ATPase subunit alpha-4 (ATP1A4, Q13733); Sodium/potassium-transporting ATPase subunit alpha-1 (ATP1A1, P05023)

## Compounds and other labels in the diagram
Chloride ion; Potassium; Sodium; Torasemide; Water

## References
PMID 2430951, PMID 7536695, PMID 14702039, PMID 12953268, PMID 12539047, PMID 15174025, PMID 22842232

Pathway: Torasemide Action Pathway (New) (SMP0124537, PW126018)